interferon-alpha B-D
Mus musculus, Comparative Toxicogenomics Database, MeSH C114167

Effects on cell and tissue processes:
- interferon-alpha B-D results in decreased viral life cycle, in Lung (PMID 17176632)
